# GCGR
Organism: Homo sapiens

Complexes listed under this subunit:
GCGR x2 [PDB; PDB:4lf3, PDB:5xez, PDB:5xf1]